# Nigakilactone E
KEGG compound C17030

[Properties]
  Formula: C24H34O8
  Exact mass: 450.2254
  Mol weight: 450.52

[Classification]
  Phytochemical compounds > Terpenoids > Triterpenoids (C30) > Dammarenes

[Cross-references]
  CAS: 28360-79-4
  PubChem: 96023509
  ChEBI: 80872
  J-GLOBAL: J34.255F
